Pathway figure: A model for kinetic insulation
Paper: Kinetic insulation as an effective mechanism for achieving pathway specificity in intracellular signaling networks. Marcelo Behar, et al. Proc Natl Acad Sci U S A. 2007 Oct 9;104(41):16146-16151. PMC2042176, F4

Caption: A model for kinetic insulation. The upstream components of pathway A transform diverse SA input signals into a slowly varying output signal that activates kinase KA but not KB. The upstream components of pathway B transform diverse SB input signals into a transient output signal, causing the activation of kinase KB but not KA.
